Relations of Homo sapiens RNF38 in Comparative Toxicogenomics Database, through Pathway Commons
Pathway Commons computed the links between genes from records about chemicals. Many just mean that two genes share a chemical or a treatment in the cited papers.

RNF38 has its state changed by ABCB1 [PMID 25728017, 28903495]; ALAD [PMID 16341691, 19515364, 20510440, 28903495, 30025905, 30081045]; ALDH2 [PMID 28212632, 28903495]; BACH1 [PMID 28903495, 36096218]; GCLM [PMID 25728017, 28903495]; GSTT1 [PMID 25728017, 28903495]; HECTD4 [PMID 28212632, 28903495]; MT2A [PMID 22005883, 28903495]; MYL2 [PMID 28212632, 28903495]; SLC11A2 [PMID 25483413, 28903495]; SLC4A7 [PMID 17687451, 28903495]; STIM1 [PMID 24953315, 28903495]; TRPC1 [PMID 24953315, 28903495]; VDR [PMID 19515364, 20692022, 23433214, 28903495].
RNF38 is affected by Lactic Acid [PMID 30851411]; N(alpha)-methyl-L-tryptophan [PMID 31054353]; aristolochic acid A [PMID 33212167]; atrazine [PMID 22378314]; benzo[a]pyrene diol epoxide I [PMID 19150397]; bisphenol A [PMID 18180321, 36232920]; cadmium atom [PMID 35301059]; cyclosporin A [PMID 25562108, 27989131]; doxorubicin [PMID 29803840]; endosulfan [PMID 26615145]; formaldehyde [PMID 20655997]; isotretinoin [PMID 20436886]; lead(0) [PMID 28903495]; methylarsonous acid [PMID 23487506]; paracetamol [PMID 22230336, 33387578]; sodium arsenite [PMID 34032870]; sunitinib [PMID 31533062]; testosterone [PMID 33359661]; urethane [PMID 28818685]; valproic acid [PMID 23179753, 25979313].